Participants:
- prostaglandin F2alpha [prostaglandin F2α(1−)]: CHEBI:57404; formula C20H33O5, charge -1; SMILES CCCCC[C@H](O)/C=C/[C@@H]1[C@@H](C/C=C\CCCC(=O)[O-])[C@@H](O)C[C@H]1O
- NADP(+) [NADP(3−)]: CHEBI:58349; formula C21H25N7O17P3, charge -3; SMILES NC(=O)c1ccc[n+]([C@@H]2O[C@H](COP(=O)([O-])OP(=O)([O-])OC[C@H]3O[C@@H](n4cnc5c(N)ncnc54)[C@H](OP(=O)([O-])[O-])[C@@H]3O)[C@@H](O)[C@H]2O)c1
- 15-oxoprostaglandin F2alpha [15-oxoprostaglandin F2α(1−)]: CHEBI:133409; formula C20H31O5, charge -1; SMILES CCCCCC(=O)/C=C/[C@@H]1[C@@H](C/C=C\CCCC(=O)[O-])[C@@H](O)C[C@H]1O
- NADPH [NADPH(4−)]: CHEBI:57783; formula C21H26N7O17P3, charge -4; SMILES NC(=O)C1=CN([C@@H]2O[C@H](COP(=O)([O-])OP(=O)([O-])OC[C@H]3O[C@@H](n4cnc5c(N)ncnc54)[C@H](OP(=O)([O-])[O-])[C@@H]3O)[C@@H](O)[C@H]2O)C=CC1
- H(+) [hydron]: CHEBI:15378; formula H, charge 1; SMILES [H+]
Reaction SMILES (left to right): CCCCC[C@H](O)/C=C/[C@@H]1[C@@H](C/C=C\CCCC(=O)[O-])[C@@H](O)C[C@H]1O.NC(=O)C1=CC=C[N+]([C@@H]2O[C@H](COP(=O)([O-])OP(=O)([O-])OC[C@H]3O[C@@H](N4C=NC5=C4N=CN=C5N)[C@H](OP(=O)([O-])[O-])[C@@H]3O)[C@@H](O)[C@H]2O)=C1>>CCCCCC(=O)/C=C/[C@@H]1[C@@H](C/C=C\CCCC(=O)[O-])[C@@H](O)C[C@H]1O.NC(=O)C1=CN([C@@H]2O[C@H](COP(=O)([O-])OP(=O)([O-])OC[C@H]3O[C@@H](N4C=NC5=C4N=CN=C5N)[C@H](OP(=O)([O-])[O-])[C@@H]3O)[C@@H](O)[C@H]2O)C=CC1.[H+]
Status: approved, chemically balanced.

Enzymes curated in Swiss-Prot (8 proteins, 8 organisms):
- Sus scrofa (Pig): CBR1, Carbonyl reductase [NADPH] 1 (Q28960; physiological direction left-to-right; experimental; PMID:1597188)
- Bos taurus (Bovine): CBR1, Carbonyl reductase [NADPH] 1 (Q3SZD7; physiological direction left-to-right; by similarity)
- Homo sapiens (Human): CBR1, Carbonyl reductase [NADPH] 1 (P16152; physiological direction left-to-right; by similarity)
- Macaca fascicularis (Crab-eating macaque) (Cynomolgus monkey): CBR1, Carbonyl reductase [NADPH] 1 (Q8MI29; physiological direction left-to-right; by similarity)
- Mus musculus (Mouse): Cbr1, Carbonyl reductase [NADPH] 1 (P48758; physiological direction left-to-right; by similarity)
- Oryctolagus cuniculus (Rabbit): CBR1, Carbonyl reductase [NADPH] 1 (P47844; physiological direction left-to-right; by similarity)
- Pongo abelii (Sumatran orangutan) (Pongo pygmaeus abelii): CBR1, Carbonyl reductase [NADPH] 1 (Q5RCU5; physiological direction left-to-right; by similarity)
- Rattus norvegicus (Rat): Cbr1, Carbonyl reductase [NADPH] 1 (P47727; physiological direction left-to-right; by similarity)

Literature: PMID:1597188

These participants make up RHEA:63480: prostaglandin F2alpha + NADP(+) = 15-oxoprostaglandin F2alpha + NADPH + H(+)
Gene Ontology function: GO:0004090 carbonyl reductase (NADPH) activity
Specific form of: a secondary alcohol + NADP(+) = a ketone + NADPH + H(+) (RHEA:19257)
